Pathway: S-adenosylmethioninamine biosynthesis
Organism: Cronobacter sakazakii (strain ATCC BAA-894) (Enterobacter sakazakii)

Class: Amine and polyamine biosynthesis

Sub-pathway: S-adenosylmethioninamine from S-adenosyl-L-methionine
Step 1 of 1: S-adenosylmethionine decarboxylase proenzyme, gene speD (ESA_03213), UniProt A7MGP2, EC 4.1.1.50
  S-adenosyl-L-methionine + H(+) = S-adenosyl 3-(methylsulfanyl)propylamine + CO2 [RHEA:15981]
  Cofactors: pyruvate
  Function: Catalyzes the decarboxylation of S-adenosylmethionine to S-adenosylmethioninamine (dcAdoMet), the propylamine donor required for the synthesis of the polyamines spermine and spermidine from the diamine putrescine.
  Evidence for the pathway: by sequence model
